RHEA:16189: 4-hydroxyphenylpyruvate dioxygenase

Enzyme classification: EC 1.13.11.27, 4-hydroxyphenylpyruvate dioxygenase
Equation: 3-(4-hydroxyphenyl)pyruvate + O2 = homogentisate + CO2
Left side:
- 3-(4-hydroxyphenyl)pyruvate: CHEBI:36242; formula C9H7O4, charge -1; SMILES O=C([O-])C(=O)Cc1ccc(O)cc1
- O2 [dioxygen]: CHEBI:15379; formula O2, charge 0; SMILES O=O
Right side:
- homogentisate: CHEBI:16169; formula C8H7O4, charge -1; SMILES O=C([O-])Cc1cc(O)ccc1O
- CO2 [carbon dioxide]: CHEBI:16526; formula CO2, charge 0; SMILES O=C=O
Reaction SMILES (left to right): O=C([O-])C(=O)CC1=CC=C(O)C=C1.O=O>>O=C([O-])CC1=CC(O)=CC=C1O.O=C=O
Status: approved, chemically balanced.
Gene Ontology function: GO:0003868 4-hydroxyphenylpyruvate dioxygenase activity
Cross-references: MetaCyc 4-HYDROXYPHENYLPYRUVATE-DIOXYGENASE-RXN; Reactome R-HSA-71163.7; KEGG R02521

Enzymes curated in Swiss-Prot (31 proteins, 30 organisms):
- Arabidopsis thaliana (Mouse-ear cress): HPD, 4-hydroxyphenylpyruvate dioxygenase (P93836; physiological direction left-to-right; experimental; PMID:15301540)
- Aspergillus fumigatus (strain ATCC MYA-4609 / CBS 101355 / FGSC A1100 / Af293) (Neosartorya fumigata): hppD, 4-hydroxyphenylpyruvate dioxygenase (Q4WHU1; physiological direction left-to-right; experimental; PMID:22046314); AFUA_4G10620, Probable 4-hydroxyphenylpyruvate dioxygenase 2 (Q4WPV8)
- Homo sapiens (Human): HPD, 4-hydroxyphenylpyruvate dioxygenase (P32754; physiological direction left-to-right; experimental; PMID:1339442, PMID:34047349)
- Rattus norvegicus (Rat): Hpd, 4-hydroxyphenylpyruvate dioxygenase (P32755; physiological direction left-to-right; experimental; PMID:15301540, PMID:8814303)
- Bos taurus (Bovine): HPD, 4-hydroxyphenylpyruvate dioxygenase (Q5EA20; physiological direction left-to-right; by similarity)
- Caenorhabditis briggsae: hpd-1, 4-hydroxyphenylpyruvate dioxygenase (Q60Y65)
- Caenorhabditis elegans: hpd-1, 4-hydroxyphenylpyruvate dioxygenase (Q22633)
- Coccidioides immitis (strain RS) (Valley fever fungus): TCRP, 4-hydroxyphenylpyruvate dioxygenase (Q1E803)
- Coccidioides posadasii (strain C735) (Valley fever fungus): TCRP, 4-hydroxyphenylpyruvate dioxygenase (P0CW94)
- Coccidioides posadasii (strain RMSCC 757 / Silveira) (Valley fever fungus): TCRP, 4-hydroxyphenylpyruvate dioxygenase (E9CWP5)
- Coleus scutellarioides (Coleus) (Plectranthus scutellarioides): 4-hydroxyphenylpyruvate dioxygenase (Q9ARF9)
- Danio rerio (Zebrafish) (Brachydanio rerio): hpda, 4-hydroxyphenylpyruvate dioxygenase a (Q6TGZ5; physiological direction left-to-right; by similarity)
- Daucus carota (Wild carrot): 4-hydroxyphenylpyruvate dioxygenase (O23920)
- Dictyostelium discoideum (Social amoeba): hpd, 4-hydroxyphenylpyruvate dioxygenase (Q76NV5)
- Hordeum vulgare (Barley): 4-hydroxyphenylpyruvate dioxygenase (O48604)
- Legionella pneumophila (strain Corby): lly, 4-hydroxyphenylpyruvate dioxygenase (P69053)
- Legionella pneumophila subsp. pneumophila (strain Philadelphia 1 / ATCC 33152 / DSM 7513): lly, 4-hydroxyphenylpyruvate dioxygenase (Q5ZT84)
- Mus musculus (Mouse): Hpd, 4-hydroxyphenylpyruvate dioxygenase (P49429; physiological direction left-to-right; by similarity)
- Neurospora crassa (strain ATCC 24698 / 74-OR23-1A / CBS 708.71 / DSM 1257 / FGSC 987): B23G1.170, 4-hydroxyphenylpyruvate dioxygenase (Q872T7)
- Penicillium shearii (Eupenicillium shearii): kpbA, 4-hydroxyphenylpyruvate dioxygenase kpbA (P9WEE2; curator inference; PMID:41668438)
- Pseudomonas aeruginosa (strain ATCC 15692 / DSM 22644 / CIP 104116 / JCM 14847 / LMG 12228 / 1C / PRS 101 / PAO1): hpd, 4-hydroxyphenylpyruvate dioxygenase (Q9I576)
- Pseudomonas sp. (strain P.J. 874): hpd, 4-hydroxyphenylpyruvate dioxygenase (P80064)
- Pyricularia oryzae (strain 70-15 / ATCC MYA-4617 / FGSC 8958) (Rice blast fungus) (Magnaporthe oryzae): HPD4, 4-hydroxyphenylpyruvate dioxygenase (Q96X22)
- Streptomyces avermitilis (strain ATCC 31267 / DSM 46492 / JCM 5070 / NBRC 14893 / NCIMB 12804 / NRRL 8165 / MA-4680): hpd, 4-hydroxyphenylpyruvate dioxygenase (Q53586)
- Streptomyces coelicolor (strain ATCC BAA-471 / A3(2) / M145): hpd, 4-hydroxyphenylpyruvate dioxygenase (Q9S2F4)
- Sus scrofa (Pig): HPD, 4-hydroxyphenylpyruvate dioxygenase (Q02110; physiological direction left-to-right; by similarity)
- Tetrahymena thermophila: TFA, 4-hydroxyphenylpyruvate dioxygenase (Q27203)
- Xenopus tropicalis (Western clawed frog) (Silurana tropicalis): hpd, 4-hydroxyphenylpyruvate dioxygenase (Q5BKL0; physiological direction left-to-right; by similarity)
- Yarrowia lipolytica (strain CLIB 122 / E 150) (Yeast) (Candida lipolytica): YALI0B21846g, 4-hydroxyphenylpyruvate dioxygenase (Q6CDR5)
- Zymoseptoria tritici (Speckled leaf blotch fungus) (Septoria tritici): HPPD, 4-hydroxyphenylpyruvate dioxygenase (O42764)

Literature: PMID:21613226, PMID:1239286, PMID:8814303, PMID:873933, PMID:7103516, PMID:23941465, PMID:7118918, PMID:21815644
